3-acetylpanaxydol
Sus scrofa, Comparative Toxicogenomics Database, MeSH C060360

Effects on cell and tissue processes:
- [deoxynivalenol affects regulation of cellular metabolic process] which results in decreased abundance of 3-acetylpanaxydol, in Intestinal Mucosa, Cell Line (PMID 35307453)
